Drug group: Iotroxic acid
KEGG drug group DG01181

Members
D01388  Iotroxic acid (JP18/USAN/INN)
D03902  Iotroxate meglumine  <JP>

Comment
ATC code: V08AC02
